A biochemical reaction

Equation:
Maltose + H2O <=> 2 D-Glucose

Compounds:
  H2O (C00001, H2O)
  D-Glucose (C00031, C6H12O6)
  Maltose (C00208, C12H22O11)

Substrate-product pairs:
  D-Glucose / Maltose (RC00049)

Pathways:
  Starch and sucrose metabolism (map00500)
  Metabolic pathways (map01100)

This reaction is maltose glucohydrolase.
KEGG reaction R00028

Enzymes:
  alpha-glucosidase (EC 3.2.1.20)

Orthologs:
  alpha-glucosidase (malZ, K01187): Arabidopsis AT5G11720; E. coli malZ
  maltase-glucoamylase (MGAM, K12047): human MGAM, MGAM2
  lysosomal alpha-glucosidase (GAA, K12316): human GAA
  neutral alpha-glucosidase C (GANC, K12317): human GANC

Comment:
  Same as: R06084

Cross-references:
  RHEA: 68799
